Ubiquitin carboxyl-terminal hydrolase 47 (gene USP47, UniProt Q96K76, HMDBP10116, locus 11p15.3); also called Deubiquitinating enzyme 47, Ubiquitin thiolesterase 47, Ubiquitin-specific-processing protease 47

Organism: Homo sapiens
Type: enzyme
EC: 3.4.19.12
Location: Cytoplasmic
General function: Involved in ubiquitin thiolesterase activity
Specific function: Putative ubiquitin-specific-processing protease that regulates cell growth and survival. Probably regulates CDC25A expression at a transcriptional level. May be catalytically inactive although it seems to have kept all necessary active site residues
Domains: UCH (PF00443)

Associated metabolites
Water

Gene Ontology
Function: hydrolase activity, acting on ester bonds; catalytic activity; hydrolase activity; thiolester hydrolase activity; ubiquitin thiolesterase activity
Process: metabolic process; catabolic process; macromolecule catabolic process; cellular macromolecule catabolic process; modification-dependent macromolecule catabolic process; modification-dependent protein catabolic process; ubiquitin-dependent protein catabolic process

References
PMID 14702039, PMID 15489334, PMID 19608861, PMID 18669648, PMID 19690332, PMID 18691976, PMID 15302935, PMID 18088087, PMID 19413330, PMID 16964243, PMID 17974005, PMID 14715245, PMID 19966869